ModelSEED biochemistry: reactions without an EC number (Primary Database) (part 105 of 108)

21104 reactions.

2 CoA => 2 Succinyl-CoA + a cyclic beta-1,2-glucan
  unnamed reaction, rxn60044; MetaCyc RXN-22507; not balanced as written (MI:C:-116/H:-186/O:-96|CI:2)
O2 + H+ + Docosahexaenoic acid + Donor-H2 <=> H2O + Acceptor + 13-hydroxy-(4Z,7Z,10Z,14E,16Z,19Z)-docosahexaenoate
  unnamed reaction, rxn60045; MetaCyc RXN-23023; not balanced as written (CPDFORMERROR)
H+ + Malonyl-CoA + (13Z)-docos-13-enoyl-CoA <=> CoA + CO2 + (15Z)-3-oxotetracosenoyl-CoA
  unnamed reaction, rxn60046; MetaCyc RXN-20375
Lauroyl-CoA + sucrose-3-(2-methylbutyryl)-4-isovalerate <=> CoA + sucrose-3-(2-methyl)butyryl-4-isovaleroyl-3'-laurate
  sucrose-3-(2-methyl)butyryl-4-isovaleroyl-3'-isovaleroyltransferase, rxn60047; dG'0 0.2 +/- 0.6 kcal/mol (eQuilibrator); MetaCyc RXN18C3-44
Acceptor + 25-hydroxycholest-4-en-3-one <=> Donor-H2 + 25-hydroxycholest-1,4-dien-3-one
  unnamed reaction, rxn60048; MetaCyc RXN-21431; not balanced as written (CPDFORMERROR)
O2 + FADH2 + carbofuran phenol => H2O + FAD + 3-(2-hydroxy-2-methylpropyl)cyclohexa-3,5-diene-1,2-dione
  unnamed reaction, rxn60049; MetaCyc RXN-22490
(6R)-6-hydroxysphingosine + 30-hydroxytriacontanoyl-CoA <=> CoA + H+ + N-(30-hydroxytriacontanoyl)-(6R)-6-hydroxysphingosine
  unnamed reaction, rxn60050; dG'0 -5.4 +/- 0.6 kcal/mol (eQuilibrator); MetaCyc RXN-20358
ATP + L-Glutamate + a [beta-tubulin]-(alpha-L-glutamyl-gamma-L-glutamyl)-L-glutamate <=> ADP + Phosphate + H+ + a [beta-tubulin]-(gamma-(poly-alpha-L-glutamyl)-L-glutamyl)-L-glutamate
  unnamed reaction, rxn60051; MetaCyc RXN-20878; not balanced as written (MI:R:1|CI:1)
Isobutyryl-CoA + sucrose mono-4-isovalerate <=> CoA + sucrose-3-isobutanoyl-4-isovalerate
  sucrose-4-isovalerate-3-isobutanoyltransferase, rxn60052; dG'0 0.2 +/- 0.6 kcal/mol (eQuilibrator); MetaCyc RXN18C3-29
O2 + Arachidonate + Donor-H2 <=> H2O + Acceptor + (15R)-hydroxyeicosapentaenoate
  unnamed reaction, rxn60053; MetaCyc RXN66-487; not balanced as written (CPDFORMERROR)
O2 + Reduced flavin + pisiferol <=> 2 H2O + H+ + Flavin + 20-oxoferruginol
  unnamed reaction, rxn60054; MetaCyc RXN-21387
NADP + 11beta-Hydroxytestosterone <=> NADPH + H+ + 11-Keto-testosterone
  unnamed reaction, rxn60055; dG'0 2.2 +/- 0.4 kcal/mol (eQuilibrator); MetaCyc RXN-21982
Adenosylcobyric acid + (2R)-2-[adenine-3'-phospho]-(1-aminopropane) => H2O + H+ + Coalpha-[alpha-(adenin-7-yl)]-Cobeta-adenosylcobamide
  unnamed reaction, rxn60056; MetaCyc RXN-22469; not balanced as written (MI:-:-1/H:-1)
H2O + NAD + (4S)-4-aminopentanoate <=> NADH + NH3 + H+ + 3-acetylpropionic acid
  unnamed reaction, rxn60057; dG'0 8.4 +/- 0.5 kcal/mol (eQuilibrator); MetaCyc RXN-22977
(3R)-3-hydroxydotriacontanoyl-CoA <=> H2O + trans-dotriaconta-2-enoyl-CoA
  unnamed reaction, rxn60058; dG'0 0.6 +/- 0.4 kcal/mol (eQuilibrator); MetaCyc RXN-20342
H2O + Nicotine + Oxidized-Pseudoazurins <=> 2 H+ + (S)-6-Hydroxynicotine + Reduced-Pseudoazurins
  unnamed reaction, rxn60059; MetaCyc NICOTINE-DEHYDROGENASE-RXN; not balanced as written (CPDFORMERROR)
H2O + tomatidine galactoside <=> beta D-Galactose + Tomatidine
  unnamed reaction, rxn60060; dG'0 -3.1 +/- 0.5 kcal/mol (eQuilibrator); MetaCyc RXN18C3-19
H2O + H+ + Diuron => CO2 + (CH3)2NH + 3,4-Dichloroaniline
  unnamed reaction, rxn60061; MetaCyc RXN-21366
dTDP-3-acetamido-3,6-dideoxy-alpha-D-galactopyranose + beta-D-Gal-(1->4)-alpha-D-Glc-(1->4)-alpha-D-GalNAc-(1->3)-alpha-D-GalNAc-PP-Und <=> H+ + dTDP + alpha-D-Fuc3NAc-(1->4)-beta-D-Gal-(1->4)-alpha-D-Glc-(1->4)-alpha-D-GalNAc-(1->3)-alpha-D-GalNAc-PP-Und
  unnamed reaction, rxn60062; dG'0 -4.0 +/- 0.7 kcal/mol (eQuilibrator); MetaCyc RXN-21966
UDP-glucose + 17alpha-hydroxy-withaferin A <=> UDP + H+ + 17alpha-hydroxy-sitoindoside IX
  unnamed reaction, rxn60063; MetaCyc RXN-22446
H2O + NAD-P-OR-NOP + a secondary-alkyl amine <=> NH3 + H+ + LONG-CHAIN-KETONE + NADH-P-OR-NOP
  unnamed reaction, rxn60064; MetaCyc RXN-22958
UDP-glucose + Guaiacol => UDP + H+ + guaiacol O-beta-D-glucopyranoside
  unnamed reaction, rxn60065; dG'0 -18.4 +/- 0.5 kcal/mol (eQuilibrator); MetaCyc RXN-20311
H2O + CPD-17284 <=> 2 H+ + Arachidonate + RH
  unnamed reaction, rxn60066; MetaCyc RXN-23520; not balanced as written (CI:1)
O2 + 2-Oxoglutarate + (2R)-4-hydroxy-7-methoxy-3-oxo-3,4-dihydro-2H-1,4-benzoxazin-2-yl beta-D-glucopyranoside => CO2 + Succinate + TRIMBOA-beta-D-glucoside
  1.14.11.M27, rxn60067; MetaCyc RXN-20783
H2O + ATP + a protein aggregate <=> ADP + Phosphate + H+ + Caseins
  unnamed reaction, rxn60068; MetaCyc RXN185E-10
O2 + 2-methoxyhydroquinone => H+ + (2Z,4E)-4-hydroxy-6-methoxy-6-oxohexa-2,4-dienoate
  unnamed reaction, rxn60069; MetaCyc RXN-21348
NADH + H+ + strcoa <=> NAD + CoA + Octadecanal
  unnamed reaction, rxn60070; dG'0 1.6 +/- 0.4 kcal/mol (eQuilibrator); MetaCyc RXN-21950
H2O + IPC <=> H+ + Inositol 1-phosphate + a very-long-chain (2'R)-2'-hydroxy-phytoceramide
  unnamed reaction, rxn60071; MetaCyc RXN-13730
dTDP-rhamnose + 6-O-acetyl-alpha-D-GlcNAc-PP-Und <=> H+ + dTDP + alpha-L-Rha-(1->3)-alpha-D-GlcNAc6Ac-PP-Und
  unnamed reaction, rxn60072; dG'0 -4.0 +/- 0.7 kcal/mol (eQuilibrator); MetaCyc RXN-22416
S-Adenosyl-L-methionine + protostreptovaricin I <=> S-Adenosyl-homocysteine + protostreptovaricin II
  unnamed reaction, rxn60073; MetaCyc RXN-20262
1-Alkyl-sn-glycerol-3-phosphates + ACYL-COA <=> CoA + 1-Alkyl-2-acyl-glycerol-3-phosphate
  unnamed reaction, rxn60074; MetaCyc RXN-17729
O2 + Docosahexaenoic acid + Reduced flavin <=> H2O + H+ + Flavin + 16,17-epoxy-(4Z,7Z,10Z,13Z,19Z)-docosapentaenoate
  unnamed reaction, rxn60075; MetaCyc RXN-23498
NADPH + H+ + Geraniol => NADP + Citronellols
  unnamed reaction, rxn60076; dG'0 -14.7 +/- 0.5 kcal/mol (eQuilibrator); MetaCyc RXN-20758
aceneuramate <=> Pyruvate + N-Acetyl-D-mannosamine
  unnamed reaction, rxn60077; dG'0 1.5 +/- 0.5 kcal/mol (eQuilibrator); MetaCyc RXN0-7390
Phosphoenolpyruvate + beta-D-Glc-(1->3)-6-O-succinoyl-beta-D-Glc-(1->3)-beta-D-Glc-(1->6)-beta-D-Glc-(1->6)-beta-D-Glc-(1->4)-6-O-acetyl-beta-D-Glc-(1->4)-beta-D-Glc-(1->3)-alpha-D-Gal-PP-Und => Phosphate + 4,6-pyruvoyl-beta-D-Glc-(1->3)-6-O-succinoyl-beta-D-Glc-(1->3)-beta-D-Glc-(1->6)-beta-D-Glc-(1->6)-beta-D-Glc-(1->4)-6-O-acetyl-beta-D-Glc-(1->4)-beta-D-Glc-(1->3)-alpha-D-Gal-PP-Und
  unnamed reaction, rxn60078; MetaCyc RXN-21331
UDP-GalNAc + alpha-D-Man-(1->3)-alpha-L-Fuc-(1->3)-alpha-D-GalNAc-PP-Und <=> UDP + H+ + alpha-D-GalNAc-(1->6)-alpha-D-Man-(1->3)-alpha-L-Fuc-(1->3)-alpha-D-GalNAc-PP-Und
  unnamed reaction, rxn60079; dG'0 -3.6 +/- 0.5 kcal/mol (eQuilibrator); MetaCyc RXN-21934
H+ + H2S + Cacodylate => H2O + dimethylmonothioarsinic acid
  unnamed reaction, rxn60080; MetaCyc RXN-22391
S-Adenosyl-L-methionine + 18S-rRNA-N1-methylpseudouridine-1191 <=> H+ + 5-Methylthioadenosine + an N1-methyl-N3-aminocarboxypropyl-pseudouridine in rRNA
  unnamed reaction, rxn60081; MetaCyc RXN-22908
6 NADPH + 13 H+ + Malonyl-CoA + 6 D-methylmalonyl-CoA + 4-nitrobenzoyl-CoA + a holo-[spectinabilin polyketide synthase] <=> 5 H2O + 6 NADP + 8 CoA + 7 CO2 + (2Z,4Z,8E,10E,12E,14E)-3,5-dihydroxy-2,4,8,10,12,14-hexamethyl-15-(4-nitrophenyl)pentadeca-2,4,8,10,12,14-hexaenoyl-[spectinabilin polyketide synthase]
  unnamed reaction, rxn60082; MetaCyc RXN-20234
H2O + Aculeacin A <=> H+ + Palmitate + depalmitoyl-aculeacin A
  unnamed reaction, rxn60083; MetaCyc 3.5.1.70-RXN
UDP-D-galactopyranose + alpha-L-Fuc-(1->4)-2/3-O-Ac-alpha-L-Fuc-(1->3)-alpha-D-Glc-PP-Und <=> UDP + H+ + alpha-D-Gal-(1->3)-alpha-L-Fuc-(1->4)-2/3-O-Ac-alpha-L-Fuc-(1->3)-alpha-D-Glc-PP-Und
  unnamed reaction, rxn60084; dG'0 -1.5 +/- 0.5 kcal/mol (eQuilibrator); MetaCyc RXN0-7344
dTDP-4-deoxy-4-[(N-acetyl-L-seryl)amino]-alpha-D-quinovose + beta-D-Ribf-(1->4)-alpha-D-GalNAc-(1->3)-alpha-D-GlcNAc-PP-Und <=> H+ + dTDP + beta-D-Qui4N(L-SerAc)-(1->3)-beta-D-Ribf-(1->4)-alpha-D-GalNAc-(1->3)-alpha-D-GlcNAc-PP-Und
  unnamed reaction, rxn60085; dG'0 -4.0 +/- 0.7 kcal/mol (eQuilibrator); MetaCyc RXN-21918
2 GSH + roxarsone (III) => 2 H2O + roxarsone (III)-glutathione complex
  unnamed reaction, rxn60086; MetaCyc RXN-22359
D-Glucose + Naringenin => H2O + Prunin
  unnamed reaction, rxn60087; dG'0 -13.7 +/- 0.4 kcal/mol (eQuilibrator); MetaCyc RXN-22891
H2O + 13(S)-HPODE => 9,12,13-TriHOME
  unnamed reaction, rxn60088; MetaCyc RXN-23462
H2O + Chlorpyrifos => 2 H+ + DETP + 2,3,5-trichloro-6-hydroxypyridine
  unnamed reaction, rxn60089; MetaCyc RXN-20725
CMP-N-acetylneuraminate + alpha-L-FucNAm-(1->3)-alpha-D-GlcNAc-PP-undecaprenol <=> CMP + H+ + alpha-Neu5Ac-(2->3)-alpha-L-FucNAm-(1->3)-alpha-D-GlcNAc-PP-undecaprenol
  unnamed reaction, rxn60090; MetaCyc RXN-21901
2 GSH + Methylarsonite => 2 H2O + monomethylarsino-diglutathione
  unnamed reaction, rxn60091; MetaCyc RXN-22323
UDP-glucose + monoglucosylarchaeol <=> UDP + H+ + diglucosylarchaeol
  unnamed reaction, rxn60092; dG'0 -3.0 +/- 0.6 kcal/mol (eQuilibrator); MetaCyc RXN-22873
H2O + 15(S)-HETrE => 2 GSH + (15S)-hydroperoxy-(8Z,11Z,13E)-eicosatrienoate
  unnamed reaction, rxn60093; MetaCyc RXN-23443; not balanced as written (MI:C:-20/H:-30/N:-6/O:-12/S:-2|CI:2)
1-deoxy-D-xylulose5-phosphate => D-Ribulose5-phosphate
  unnamed reaction, rxn60094; MetaCyc RXN0-7141; not balanced as written (MI:O:1)
Undecaprenyl diphospho N-acetyl-glucosamine + UDP-GalNAc <=> UDP + H+ + alpha-D-GalNAc-(1->3)-alpha-D-GlcNAc-PP-Und
  unnamed reaction, rxn60095; dG'0 -2.1 +/- 0.5 kcal/mol (eQuilibrator); MetaCyc RXN-21886
NADP + 12-Epideoxycholate <=> NADPH + H+ + 12-dehydrodeoxycholate
  unnamed reaction, rxn60096; dG'0 2.2 +/- 0.4 kcal/mol (eQuilibrator); MetaCyc RXN-22304
PPi + (pyruvoyl)adenylate => ATP + Pyruvate + H+
  unnamed reaction, rxn60097; MetaCyc RXN-22851
H2O + Chondroitin-GalNAc-6S <=> Sulfate + H+ + chondroitin-[core protein]
  unnamed reaction, rxn60098; MetaCyc 3.1.6.4-RXN; not balanced as written (MI:H:1/O:-3/S:-1|CI:1)
2 O2 + H+ + (S)-Cheilanthifoline => 2 H2O2 + dehydrocheilanthifoline
  unnamed reaction, rxn60099; MetaCyc RXN-20169
2 Cytochromes-C-Oxidized + Galactosides <=> 2 H+ + 2 Cytochromes-C-Reduced
  unnamed reaction, rxn60100; MetaCyc RXN-20686; not balanced as written (MI:C:-6/H:-9/O:-6/R:-1)
CoA => Acetyl-CoA + Propionyl-CoA
  unnamed reaction, rxn60101; MetaCyc METHYLACETOACETYLCOATHIOL-RXN; not balanced as written (MI:C:-26/H:-38/N:-7/O:-18/P:-3/S:-1|CI:4)
UDP-glucose + MFT-1 <=> UDP + H+ + MFT-2
  unnamed reaction, rxn60102; dG'0 -1.4 +/- 0.6 kcal/mol (eQuilibrator); MetaCyc RXN-21252
Undecaprenyl diphospho N-acetyl-glucosamine + dTDP-rhamnose <=> H+ + dTDP + beta-L-Rha-(1->4)-alpha-D-GlcNAc-PP-Und
  unnamed reaction, rxn60103; dG'0 -4.0 +/- 0.7 kcal/mol (eQuilibrator); MetaCyc RXN-21869
ATP + alpha-D-Man-(1->2)-[alpha-D-Man-(1->3)-alpha-D-Man-(1->2)-alpha-D-Man-(1->2)-alpha-D-Man-(1->2)-alpha-D-Man-(1->3)]n-alpha-D-Man-(1->3)-alpha-D-Man-(1->3)-alpha-D-Man-(1->3)-alphaGlcNAc-PP-Und <=> ADP + H+ + 3-O-phospho-alpha-D-Man-(1->2)-[alpha-D-Man-(1->3)-alpha-D-Man-(1->2)-alpha-D-Man-(1->2)-alpha-D-Man-(1->2)-alpha-D-Man-(1->3)]n-alpha-D-Man-(1->3)-alpha-D-Man-(1->3)-alpha-D-Man-(1->3)-alphaGlcNAc-PP-Und
  unnamed reaction, rxn60104; MetaCyc RXN-22282
12 decaprenylphosphoryl-beta-D-arabinofuranose + (Araf)51(Galf)30-Rha-GlcNAc-P-P-C50 <=> 12 H+ + 12 Decaprenol phosphate + (Araf)70(Galf)30-Rha-GlcNAc-P-P-C50
  unnamed reaction, rxn60105; MetaCyc RXN-11093; not balanced as written (CPDFORMERROR)
H2O + Acceptor + Limonenes <=> Donor-H2 + Perillyl-Alcohols
  unnamed reaction, rxn60106; MetaCyc RXN-20143; not balanced as written (CPDFORMERROR)
11-epi-PGF2a => 13,14-dihydro-15-oxo-PGF2alpha
  unnamed reaction, rxn60107; dG'0 -9.2 +/- 0.3 kcal/mol (eQuilibrator); MetaCyc RXN-23403
Dihydropteridine <=> a 7,8-dihydropteridine
  unnamed reaction, rxn60108; MetaCyc RXN-21230; not balanced as written (MI:C:3/H:6/N:1/O:3/R:1)
S-Adenosyl-L-methionine + 3-Isopropylmalate <=> S-Adenosyl-homocysteine + (2S,3R)-3-hydroxy-2-isopropyl-4-methoxy-4-oxobutanoate
  unnamed reaction, rxn60109; MetaCyc RXN3O-9965
Maltose + 2 Cytochromes-C-Oxidized <=> 2 H+ + 2 Cytochromes-C-Reduced + 3'-dehydromaltose
  unnamed reaction, rxn60110; MetaCyc RXN-22803
NADH + O2 + H+ + 4,4-Dimethyl-5alpha-cholesta-8-en-3beta-ol => H2O + NAD + 4beta-hydroxymethyl-4alpha-methyl-5alpha-cholesta-8-en-3beta-ol
  unnamed reaction, rxn60111; MetaCyc RXN-20120
NAD + Sorbitol <=> NADH + H+ + keto-L-sorbose
  unnamed reaction, rxn60112; MetaCyc RXN-23382
a [protein]-X-Ser <=> a [protein]-oxyoxazolidine intermediate
  unnamed reaction, rxn60113; MetaCyc RXN-20653
Ergothioneine + GDP-D-alpha-D-lincosamide => GDP + H+ + ergothioneyl-D-alpha-D-lincosamide
  unnamed reaction, rxn60114; MetaCyc RXN-21211
O2 + H+ + 4'-Hydroxyacetophenone + NADH-P-OR-NOP <=> H2O + 4-Hydroxyphenyl acetate + NAD-P-OR-NOP
  unnamed reaction, rxn60115; MetaCyc 1.14.13.84-RXN
O2 + 2-Oxoglutarate + L-Ascorbate + preandiloid C <=> H2O + CO2 + Succinate + andiconin
  unnamed reaction, rxn60116; MetaCyc RXN-16086; not balanced as written (MI:C:-6/H:-5/O:-6|CI:1)
Heparan <=> Heparan-sulfate-L-iduronate
  unnamed reaction, rxn60117; MetaCyc 5.1.3.17-RXN
CMP-KDO + alpha-Kdo-(2->6)-lipid IVA (P. gingivalis) => CMP + H+ + alpha-Kdo-(2->4)-alpha-Kdo-(2->6)-lipid IVA (P. gingivalis)
  unnamed reaction, rxn60118; MetaCyc RXN-22249
Glycine + D-glucosone => H2O + H+ + 2-[(E)-[(3S,4R,5R)-3,4,5,6-tetrahydroxy-2-oxohexylidene]amino]acetate
  unnamed reaction, rxn60119; MetaCyc RXN-22780
NADH + O2 + H+ + 4,4-Dimethyl-5alpha-cholest-7-en-3beta-ol => H2O + NAD + 4beta-hydroxymethyl-4alpha-methyl-5alpha-cholest-7-en-3beta-ol
  unnamed reaction, rxn60120; MetaCyc RXN-20096
(4E)-1-(3,3-dimethyloxiran-2-yl)-3-hydroxy-3-methylhex-4-en-6-yl-quinolinone B <=> yaequinolone C
  unnamed reaction, rxn60121; dG'0 0.2 +/- 0.5 kcal/mol (eQuilibrator); MetaCyc RXN-23351
O2 + a [protein]-(S,S)-2-(C-substituted-aminomethyl)-4-acyl-5-methyl-2-oxazoline <=> H2O2 + (S)-2-(C-substituted-aminomethyl)-4-acyl-5-methyl-1,3-oxazole residue
  unnamed reaction, rxn60122; MetaCyc RXN-21188
O2 + Indoleacetaldehyde => H2O2 + 2-[(3Z)-indol-3-ylidene]acetaldehyde
  unnamed reaction, rxn60123; MetaCyc RXN-21808
dTDP-rhamnose + alpha-L-FucNAc-(1->3)-alpha-L-FucNAc-(1->3)-alpha-D-GlcNAc-PP-Und <=> H+ + dTDP + alpha-L-Rha-(1->3)-alpha-L-FucNAc-(1->3)-alpha-L-FucNAc-(1->3)-alpha-D-GlcNAc-PP-Und
  unnamed reaction, rxn60124; dG'0 -4.0 +/- 0.7 kcal/mol (eQuilibrator); MetaCyc RXN-22226
H+ + 4-(1-methyl-2-delta1-pyrrolidinyl)-3-oxobutanoate <=> CO2 + Tropinone
  unnamed reaction, rxn60125; MetaCyc RXN-22762
3-hydroxypropanal hydrate => H2O + 3-Hydroxypropanal
  unnamed reaction, rxn60126; dG'0 -9.2 +/- 1.0 kcal/mol (Group contribution); MetaCyc RXN-20079
H2O + Microcin C => H+ + 5'-O-{(3-aminopropoxy)[L-alpha-aspartyl)amino]phosphoryl}adenosine + N-formyl-L-methionyl-L-arginyl-L-threonylglycyl-L-asparaginyl-L-alanine
  unnamed reaction, rxn60127; MetaCyc RXN-23331
O2 + Reduced flavin + 4alpha-hydroxymethyl-14alpha-methyl-cholesta-8-enol <=> 2 H2O + H+ + Flavin + 4alpha-formyl-14alpha-methyl-cholesta-8-enol
  unnamed reaction, rxn60128; MetaCyc RXN-21169
Propionyl-CoA + a medium-chain 2-methyl fatty acyl-CoA <=> CoA + a medium-chain 2-methyl-3-oxoacyl-CoA
  unnamed reaction, rxn60129; MetaCyc RXN-21786; not balanced as written (MI:C:-3/H:-6)
ATP + lipid A disaccharide (Vibrio cholerae serogroup O1 El Tor) <=> ADP + H+ + lipid IVA (Vibrio cholerae serogroup O1 El Tor)
  unnamed reaction, rxn60130; dG'0 -2.6 +/- 0.4 kcal/mol (eQuilibrator); MetaCyc RXN2G6Z-1
L-Arabinofuranose <=> L-Ribulose
  unnamed reaction, rxn60131; dG'0 0.5 +/- 0.1 kcal/mol (openTECR); MetaCyc RXN-22739
O2 + 2,2',3,4'-tetrahydroxybiphenyl => H+ + 2-hydroxy-6-oxo-6-(2,4-dihydroxyphenyl)-hexa-2,4-dienoate
  unnamed reaction, rxn60132; MetaCyc RXN-23305
NADP + soladulcidine <=> NADPH + H+ + solasod-3-one
  unnamed reaction, rxn60133; dG'0 2.2 +/- 0.4 kcal/mol (eQuilibrator); MetaCyc RXN-20588
unstable precolibactin intermediate => 4 H2O + 2 H+ + precolibactin 16a
  unnamed reaction, rxn60134; MetaCyc RXN-21153
H2O + Pent-2-enoyl-CoA <=> (3S)-3-hydroxypentanoyl-CoA
  unnamed reaction, rxn60135; dG'0 -0.6 +/- 0.4 kcal/mol (eQuilibrator); MetaCyc RXN-21770
GDP-beta-L-fucose + beta-D-Gal-(1->4)-alpha-D-GlcNAc-(1->2)-[alpha-D,D-Hep-(1->3)]3-alpha-D-Glu-(1->3)-[alpha-D-Glu-(1->6)]3-alpha-D,D-Hep-(1->3)-beta-L-Fuc-(1->3)-alpha-D-GlcNAc-diphospho-ditrans,octacis-undecaprenol <=> GDP + H+ + beta-D-Gal-(1->4)-[alpha-L-Fuc-(1->3)]-alpha-D-GlcNAc-(1->2)-[alpha-D,D-Hep-(1->3)]3-alpha-D-Glu-(1->3)-[alpha-D-Glu-(1->6)]3-alpha-D,D-Hep-(1->3)-beta-L-Fuc-(1->3)-alpha-D-GlcNAc-diphospho-ditrans,octacis-undecaprenol
  unnamed reaction, rxn60136; dG'0 -2.1 +/- 0.6 kcal/mol (eQuilibrator); MetaCyc RXN2DNV-28
2 beta-D-Gal-(1->4)-beta-D-Gal-(1->4)-[beta-D-GlcNAc-(1->2)]-beta-D-Glc-(1->3)-alpha-D-GalNAc-PP-Und <=> H+ + Bactoprenyl diphosphate + Escherichia coli serotype O:21 O antigen
  unnamed reaction, rxn60137; MetaCyc RXN-22189; not balanced as written (MI:C:32/H:51/N:2/O:25/R:1)
UDP-glucose + (R)-phenyllactate <=> UDP + (R)-3-(phenyl)lactate glucoside
  unnamed reaction, rxn60138; dG'0 2.7 +/- 0.7 kcal/mol (eQuilibrator); MetaCyc RXN-22720
H2O + Acetylxylan <=> Acetate + 1-4-beta-Xylan
  unnamed reaction, rxn60139; MetaCyc 3.1.1.72-RXN; not balanced as written (MI:C:-2/H:5/O:-7|CI:3)
H2O + a [pre-mRNA]-3'-adenosine-2',3'-cyclophosphate <=> H+ + a [pre-mRNA]-3'-adenosine-3'-phosphate
  unnamed reaction, rxn60140; MetaCyc RXN-20035
H2O + 5-HETE => 2 GSH + (6E,8Z,11Z,14Z)-(5s)-5-hydroperoxycosa-6,8,11,14-tetraenoate
  unnamed reaction, rxn60141; MetaCyc RXN-20570; not balanced as written (MI:C:-20/H:-30/N:-6/O:-12/S:-2|CI:2)
ATP + S-Adenosyl-L-methionine + H+ <=> PPi + (S-adenosyl-L-methionyl)adenylate
  unnamed reaction, rxn60142; MetaCyc RXN-21110
ETF-Oxidized + (4S)-homoplatensicyl-CoA <=> ETF-Reduced + homoplatensic-4-enyl-CoA
  unnamed reaction, rxn60143; MetaCyc RXN-21751
ADP-L-glycero-D-manno-heptose + alpha-D-Kdo-(2->6)-tetra-acylated lipid A (H. pylori) <=> ADP + H+ + alpha-Hep-(1->5)-tetra-acylated lipid A (H. pylori)
  unnamed reaction, rxn60144; MetaCyc RXN2DNV-13
GDP-mannose + alpha-D-mannosyl-(1->3)-N-acetyl-alpha-D-galctosaminyl-1-diphospho-di-trans,octa-cis-undecaprenol <=> GDP + H+ + alpha-D-Man-(1->2)-alpha-D-Man-(1->3)-alpha-D-GalNAc-PP-Und
  unnamed reaction, rxn60145; MetaCyc RXN-22167
L-Cysteine-Desulfurases + TusE-S-sulfanylcysteine <=> Persulfurated-L-cysteine-desulfurases + TusE-L-cysteine
  unnamed reaction, rxn60146; MetaCyc RXN-22699
H2O + 2 H+ + Fe(III)-{N-(2,3-dihydroxybenzoyl)-L-seryl-[N-(C-5-[deoxy-beta-D-glucosyl]-2,3-dihydroxybenzoyl)-L-serine]2} <=> 2,3-Dihydroxy-N-benzoyl-L-serine + iron(III)-[diglucosyl-(2,3-dihydroxybenzoylserine)2] complex
  unnamed reaction, rxn60147; MetaCyc RXN-20011
ATP + D-Alanine + D-Methionine <=> ADP + Phosphate + H+ + D-alanyl-D-methionine
  unnamed reaction, rxn60148; dG'0 -4.2 +/- 0.7 kcal/mol (eQuilibrator); MetaCyc RXN-23257
H2O + an N-acyl-2-lysophosphatidylethanolamine <=> Fatty-Acids + N-acyl-sn-glycero-3-phosphoethanolamine
  unnamed reaction, rxn60149; MetaCyc RXN-20554
2 ADP + 2 Phosphate + NH3 + H+ + Acceptor <=> H2O + 2 ATP + Hydroxylamine + Donor-H2
  unnamed reaction, rxn60150; MetaCyc RXN-21083; not balanced as written (CPDFORMERROR)
H2O + Vitamin K1 + Protein-Ox-Disulfides <=> Vitamin K1 oxide + Protein-Red-Disulfides
  unnamed reaction, rxn60151; MetaCyc 1.1.4.1-RXN
PPi + Sedoheptulose7-phosphate <=> Phosphate + H+ + Sedoheptulose 1,7-bisphosphate
  unnamed reaction, rxn60152; dG'0 0.2 +/- 0.8 kcal/mol (eQuilibrator); MetaCyc RXN-21730
H2O + ATP + RH + Co2-MtmC-Proteins <=> ADP + Phosphate + 2 H+ + Acceptor + MtmC-Proteins
  unnamed reaction, rxn60153; MetaCyc RXN-12915; not balanced as written (CPDFORMERROR)
H2O + UDP-2-acetamido-2,3-dideoxy-3-{[(3R)-3-hydroxyhexadecanoyl]amino}-alpha-D-glucopyranose <=> Acetate + UDP-3-N-[(3R)-3-hydroxyhexanoyl]-alpha-3-amino-3-deoxy-D-glucosamine
  unnamed reaction, rxn60154; dG'0 -2.7 +/- 0.6 kcal/mol (eQuilibrator); MetaCyc RXN2B4Q-49
dTDP-rhamnose + alpha-D-GlcNAc-(1->P->6)-alpha-D-Glc-(1->2)-beta-D-Glc-(1->3)-alpha-D-GlcNAc-PP-Und <=> H+ + dTDP + beta-L-Rha-(1->4)-alpha-D-GlcNAc-(1->P->6)-alpha-D-Glc-(1->2)-beta-D-Glc-(1->3)-alpha-D-GlcNAc-PP-Und
  unnamed reaction, rxn60155; dG'0 -4.0 +/- 0.7 kcal/mol (eQuilibrator); MetaCyc RXN-22146
ATP + L-Lysine + H+ <=> PPi + (L-lysyl)adenylate
  unnamed reaction, rxn60156; MetaCyc RXN-22679
NADP + (20alphaS)-19,20--dihydrovomilenine <=> NADPH + H+ + Vomilenine
  unnamed reaction, rxn60157; MetaCyc RXN-19993
FADH2 + sibiromycin aglycon => FAD + (5E,7S,8R)-8,11,13-trihydroxy-12-methyl-5-propylidene-3,9-diazatricyclo[8.4.0.03,7]tetradeca-1(14),10,12-trien-2-one
  unnamed reaction, rxn60158; MetaCyc RXN-23232
H2O + a plasminogen <=> Plasmins
  unnamed reaction, rxn60159; MetaCyc 3.4.21.68-RXN, 3.4.21.73-RXN; not balanced as written (CPDFORMERROR)
H2O + ATP + RH + a [Co(II) quaternary-amine-specific corrinoid protein] <=> ADP + Phosphate + 2 H+ + Acceptor + a [Co(I) quaternary-amine-specific corrinoid protein]
  unnamed reaction, rxn60160; MetaCyc RXN-21064; not balanced as written (CPDFORMERROR)
H+ + Emodin + Donor-H2 <=> Acceptor + 3,8,9,10-tetrahydroxy-6-methyl-1,4-dihydroanthracen-1-one
  unnamed reaction, rxn60161; MetaCyc RXN-21588; not balanced as written (CPDFORMERROR)
H2O + lipid IVB => H+ + (3R)-hydroxytetradecanoate + 3-O-deacyl-lipid IVB
  unnamed reaction, rxn60162; dG'0 -7.2 +/- 0.6 kcal/mol (eQuilibrator); MetaCyc RXN1R65-47
UDP-N-acetylglucosamine + beta-D-Gal-(1->3)-alpha-D-GalNAc-diphospho-ditrans,octacis-undecaprenol <=> UDP + H+ + alpha-D-GlcNAc-(1->4)-beta-D-Gal-(1->3)-GalNAc-PP-Und
  unnamed reaction, rxn60163; MetaCyc RXN-22125
L-Fucono-1,5-lactone <=> L-fucono-1,4-lactone
  unnamed reaction, rxn60164; dG'0 1.6 +/- 0.2 kcal/mol (eQuilibrator); MetaCyc RXN-22638
dehydrosecodine <=> H+ + Catharanthine
  unnamed reaction, rxn60165; MetaCyc RXN-19975
NADP + butylmalonyl-CoA <=> NADPH + CO2 + (2E)-Hexenoyl-CoA
  unnamed reaction, rxn60166; MetaCyc RXN-23209
H2O + 2-arachidonoyl-sn-glycero-3-phospho-D-myo-inositol 4,5-bisphosphate => H+ + Ins(1,4,5)P3 + 2-Arachidonoylglycerol
  unnamed reaction, rxn60167; MetaCyc RXN-20519
O2 + Coclaurine + Reduced flavin <=> H2O + H+ + 6-O-Methylnorlaudanosoline + Flavin
  unnamed reaction, rxn60168; MetaCyc RXN-14879
Oleoyl-groups <=> a [phospholipid]-elaidate
  unnamed reaction, rxn60169; MetaCyc RXN-21042
CTP + H+ + MoCo (trioxyo) <=> PPi + cytidylyl molybdenum cofactor (trioxo)
  unnamed reaction, rxn60170; MetaCyc RXN-21564
Homocysteine + Methylated-corrinoid-Fe-S-Proteins <=> L-Methionine + H+ + MTAC
  unnamed reaction, rxn60171; MetaCyc RXN-22105; not balanced as written (MI:C:-13/H:-15/N:-2/O:-7/P:-1)
3 GDP-mannose + beta-D-Man-(1->2)-alpha-D-Man-(1->2)-alpha-D-Man-(1->3)-alpha-D-Man-(1->3)-alpha-D-Man-(1->3)-alpha-D-Man-(1->3)-alphaGlcNAc-PP-Und <=> 3 GDP + 3 H+ + [beta-D-Man-(1->2)-alpha-D-Man-(1->2)-alpha-D-Man-(1->3)]n-alpha-D-Man-(1->3)-alpha-D-Man-(1->3)-alpha-D-Man-(1->3)-alphaGlcNAc-PP-Und
  unnamed reaction, rxn60172; MetaCyc RXN-22102; not balanced as written (MI:C:18/H:29/O:15/R:1)
H2O + a mix-linked (1->3/1->4)-beta-D-xylan <=> beta-D-xylosyl-(1->3)-beta-D-xylosyl-(1->4)-D-xylose
  unnamed reaction, rxn60173; MetaCyc RXN-23180; not balanced as written (MI:C:-5/H:-8/O:-5/R:-2)
N-terminal-L-cysteine + a single stranded DNA with ring-opened apurinic/apyrimidinic site <=> H2O + H+ + a single stranded DNA-YedK thiazolidine linkage
  unnamed reaction, rxn60174; MetaCyc RXN-21016
CPD-17926 + a peptidoglycan internal segment with (L-alanyl-gamma-D-glutamyl-meso-2,6-diaminopimelate) tripeptide <=> D-Alanine + a nascent peptidoglycan with L,D cross links (containing meso-diaminopimelate and no D-alanine)
  unnamed reaction, rxn60175; MetaCyc RXN-21535
O2 + Reduced flavin + preaspyridone A <=> H2O + Flavin + 14-hydroxypreaspyridone A
  preaspyridone A hydroxylase, rxn60176; MetaCyc RXN-15922
CMP-N-acetylneuraminate + beta-D-Gal-(1->6)-beta-D-Glcl-(1->3)-beta-D-Gal-(1->3)-alpha-D-GalNAc-PP-Und <=> CMP + H+ + alpha-Neu5Ac-(2->6)-beta-D-Gal-(1->6)-beta-D-Glcl-(1->3)-beta-D-Gal-(1->3)-alpha-D-GalNAc-PP-Und
  unnamed reaction, rxn60177; MetaCyc RXN-22081
H+ + 6-carboxy-2-demethylmenaquinol-8 => CO2 + 2-Demethylmenaquinol 8
  unnamed reaction, rxn60178; MetaCyc RXN-22598
S-Adenosyl-L-methionine + Methylcobalamin + 5'''-demethylclorobiocin <=> L-Methionine + 5'-Deoxyadenosine + Clorobiocin + cob(III)alamin
  unnamed reaction, rxn60179; MetaCyc RXN-23161; not balanced as written (MI:-:-1)
31-norcycloartanol <=> 4alpha,14alpha-dimethyl-cholesta-8-enol
  unnamed reaction, rxn60180; MetaCyc RXN-20436
Acetyl-CoA + gitoxigenin <=> CoA + oleandrigenin
  unnamed reaction, rxn60181; dG'0 1.7 +/- 0.6 kcal/mol (eQuilibrator); MetaCyc RXN-20984
NADPH + O2 + H+ + (3R)-3-hydroxy-L-glutamine => H2O + NADP + (3R)-3,N5-dihydroxy-L-glutamine
  unnamed reaction, rxn60182; MetaCyc RXN-21518
H2O + m7G5-pppR-mRNAs <=> H+ + 7-Methylguanosine 5'-phosphate + a diphospho-5'-ribonucleotide-[mRNA]
  unnamed reaction, rxn60183; MetaCyc RXN-12826
ATP + L-Cysteine + GlcN-Mal => ADP + Phosphate + H+ + BSH
  unnamed reaction, rxn60184; MetaCyc RXN8J2-3
Acetyl-CoA + alpha-D-Galf-(1->4)-alpha-D-Gal-(1->3)-beta-D-ManNAc-(1->6)-beta-D-Galf-(1->3)-alpha-D-GlcNAc-PP-Und <=> CoA + alpha-D-Galf-(1->4)-alpha-D-Gal-(1->3)-beta-D-ManNAc-(1->6)-2-O-acetyl-beta-D-Galf-(1->3)-alpha-D-GlcNAc-PP-Und
  unnamed reaction, rxn60185; dG'0 1.7 +/- 0.6 kcal/mol (eQuilibrator); MetaCyc RXN-22066
3-N-methylgalacamine <=> 3-N-methyltalamine
  unnamed reaction, rxn60186; dG'0 0.0 +/- 0.0 kcal/mol (eQuilibrator); MetaCyc RXN-23141
(3S)-3-hydroxycyclohexane-1-carbonyl-CoA => H2O + cyclohex-2-ene-1-carbonyl-CoA
  unnamed reaction, rxn60187; MetaCyc RXN-20422
UDP-glucose + digitoxigenin 3-O-beta-D-quinovoside <=> UDP + H+ + glucodigitoxigenin 3-O-beta-D-quinovoside
  unnamed reaction, rxn60188; dG'0 -1.4 +/- 0.6 kcal/mol (eQuilibrator); MetaCyc RXN-20959
N5-hydroxy-L-ornithine => H2O + (3S)-diazinane-3-carboxylate
  unnamed reaction, rxn60189; MetaCyc RXN-22541; not balanced as written (MI:-:1/H:-1|CI:-1)
20 Oxidized-ferredoxins + a 2,3-bis-O-sesterterpanyl-sn-glycero-phospholipid <=> 20 H+ + 20 Reduced-ferredoxins + a 2,3-bis-O-geranylfarnesyl-sn-glycero-phospholipid
  unnamed reaction, rxn60190; MetaCyc RXN-23124
a nascent peptidoglycan (meso-DAP containing) <=> a nascent peptidoglycan (meso-DAP containing) with GlcNAc terminus + GlcNAc-1,6-anhydro-MurNAc-(L-alanyl-gamma-D-glutamyl-meso-2,6-diaminopimeloyl-D-alanine) tetrapeptide
  unnamed reaction, rxn60191; MetaCyc RXN-17393
H2O + 1-4-beta-Xylan <=> alpha-D-Xylose
  unnamed reaction, rxn60192; MetaCyc RXN0-5001; not balanced as written (MI:C:-15/H:-24/O:-13/R:-2)
ACYL-COA + sphinga-(4E,8Z)-dienine <=> CoA + H+ + a (4E,8Z)-4-sphinga-4,8-dienine ceramide
  unnamed reaction, rxn60193; MetaCyc RXN-20404
2 alpha-D-Tyv-(1->3)-beta-D-Man-(1->4)-alpha-L-Rha-(1->3)-alpha-D-Gal-PP-Und <=> H+ + Bactoprenyl diphosphate + Salmonella enterica serotype O:9,46 O antigen
  unnamed reaction, rxn60194; MetaCyc RXN-22034; not balanced as written (MI:C:24/H:39/O:17/R:1)
ATP + L-Alanine + 6-diazo-5-oxo-L-norleucyl-6-diazo-5-oxo-L-norleucine <=> PPi + AMP + H+ + alazopeptin
  unnamed reaction, rxn60195; MetaCyc RXN-22519
2 O2 + 2 2-Oxoglutarate + 2 H+ + 2 Cl- + Hexanoyl-ACP <=> 2 H2O + 2 CO2 + 2 Succinate
  unnamed reaction, rxn60196; MetaCyc RXN-23056; not balanced as written (MI:C:-17/Cl:-2/H:-29/N:-2/O:-8/P:-1/R:-1/S:-1|CI:2)
Triglyceride + N-(30-hydroxytriacontanoyl)-sphinganine <=> Diacylglycerides + ceramide E(C30:0)OdS(C18:0)
  unnamed reaction, rxn60197; MetaCyc RXN-20388; not balanced as written (MI:C:15/H:30/O:-2)
Palmitoyl-CoA + Protein-L-lysine <=> CoA + H+ + N-palmitoylglycoproteins
  unnamed reaction, rxn60198; MetaCyc GLYCOPROTEIN-N-PALMITOYLTRANSFERASE-RXN
core oligosaccharide-lipid A (E. coli K-12 core type) (no GlcNAc) + a 1-palmitoyl-2-acyl-phosphatidylglycerol <=> 2-acyl-sn-glycero-3-phospho-(1'-sn-glycerol) + a hepta-acylated core oligosaccharide lipid A (E. coli K-12 type)
  unnamed reaction, rxn60199; MetaCyc RXN-20915
O2 + a ceramide EOS <=> a 9R-HPODE-esterified omega-hydroxyacyl-sphingosine
  unnamed reaction, rxn60200; MetaCyc RXN-12760
UDP-glucose + methylsalicylate O-beta-D-xylopyranosyl-(1->6)-O-beta-D-glucopyranoside <=> UDP + H+ + methylsalicyl-6-O-beta-D-xylopyranosyl-1,2-beta-D-diglucopyranoside
  methylsalicyl-xylopyranosyl-glucopyranoside glucosyltransferase, rxn60201; dG'0 -1.4 +/- 0.6 kcal/mol (eQuilibrator); MetaCyc RXN18C3-58
ATP + CoA + (6E)-9-methyldec-6-enoate <=> ADP + Phosphate + (6E)-9-methyldec-6-enoyl-CoA
  unnamed reaction, rxn60202; dG'0 -0.3 +/- 1.5 kcal/mol (dGPredictor); MetaCyc RXN-21449
NAD + 11-Keto-testosterone <=> NADH + H+ + Adrenosterone
  unnamed reaction, rxn60203; dG'0 2.2 +/- 0.4 kcal/mol (eQuilibrator); MetaCyc RXN-22015
3-phosphoadenylylsulfate + Dermatan-NAcGal-4-sulfates <=> Adenosine 3-5-bisphosphate + H+ + Dermatan-Sulfate
  unnamed reaction, rxn60204; MetaCyc RXN-22503; not balanced as written (MI:H:-1/O:3/S:1|CI:-1)
O2 + Deoxypodophyllotoxin + Reduced flavin <=> H2O + Formaldehyde + H+ + 4'-Demethyldeoxypodophyllotoxin + Flavin
  unnamed reaction, rxn60205; MetaCyc RXN-17349
NADH + O2 + 2 H+ + 5-hydroxypicolinate => H2O + NAD + CO2 + 2,5-Dihydroxypyridine
  unnamed reaction, rxn60206; MetaCyc RXN-20893
Acetyl-CoA + sucrose-3-decanoyl-4-isoveleroyl-3'-isovalerate <=> CoA + sucrose-2-acetyl-3-decanoyl-4-isovaleroyl-3'-isovalerate
  sucrose-3-decanoyl-4-isovaleroyl-3'-isovaleroyl-2-acetyltransferase, rxn60207; dG'0 1.7 +/- 0.6 kcal/mol (eQuilibrator); MetaCyc RXN18C3-41
3 decaprenylphosphoryl-beta-D-arabinofuranose + mycobacterial arabinogalactan containing extended alpha(1->3) arabinofuran linkages <=> 3 H+ + 3 Decaprenol phosphate + (Araf)51(Galf)30-Rha-GlcNAc-P-P-C50
  unnamed reaction, rxn60208; MetaCyc RXN-21427; not balanced as written (CPDFORMERROR)
ATP + a lipid A disaccharide <=> ADP + H+ + a lipid IVA
  unnamed reaction, rxn60209; MetaCyc RXN-22485
Pyruvate + H+ + 2-Aminoisobutyric acid => CO2 + L-Alanine + Acetone
  unnamed reaction, rxn60210; MetaCyc RXN-22998
H2O + a high-mannose N-linked glycoprotein <=> CPD-8541 + (mannosyl)n-(1->4)-N-acetyl-D-glucosamine
  unnamed reaction, rxn60211; MetaCyc 3.2.1.96-RXN
H2O + triacontanoyl-CoA => CoA + H+ + melissate
  unnamed reaction, rxn60212; dG'0 -6.7 +/- 1.5 kcal/mol (dGPredictor); MetaCyc RXN-20355
O2 + ilicicolinate B => H2O2 + daurichromenate
  grifolic acid oxidocyclase, rxn60213; MetaCyc RXN-20875
Sucrose + 2-Methylbutyryl-CoA <=> CoA + sucrose mono-4-(2-methyl)butanoate
  sucrose 4-2-methylbutanoyltransferase, rxn60214; MetaCyc RXN18C3-26
NAD-P-OR-NOP + 17-hydroxybrexanolone <=> H+ + NADH-P-OR-NOP + 5alpha-pregnan-17alpha-3,20-dione-17-ol
  unnamed reaction, rxn60215; MetaCyc RXN-21979
GSH + 4-(glutathion-S-yl)-2,5,6-trichloroisophthalonitril <=> H+ + Cl- + 4,6-bis(glutathion-S-yl)-2,5-dichloroisophthalonitril
  unnamed reaction, rxn60216; MetaCyc RXN-22466
ATP + CoA + Adipate <=> ADP + Phosphate + Adipyl-CoA
  unnamed reaction, rxn60217; dG'0 -0.3 +/- 1.5 kcal/mol (dGPredictor); MetaCyc RXN-22974
H2O + Tomatine <=> alpha-D-Xylose + beta1-tomatine
  unnamed reaction, rxn60218; dG'0 -3.1 +/- 0.5 kcal/mol (eQuilibrator); MetaCyc RXN18C3-16
O2 + 2 H+ + Fluometuron + 2 Reduced-ferredoxins <=> H2O + Formaldehyde + 2 Oxidized-ferredoxins + 3-[3-(trifluoromethyl)phenyl]-1-methylurea
  unnamed reaction, rxn60219; MetaCyc RXN-21363
UDP-N-acetylglucosamine + alpha-L-Rha-(1->2)-alpha-L-Rha-(1->4)-alpha-D-Glc-(1->3)-alpha-D-GalNAc-PP-Und <=> UDP + H+ + beta-D-GlcNAc-(1->2)-alpha-L-Rha-(1->2)-alpha-L-Rha-(1->4)-alpha-D-Glc-(1->3)-alpha-D-GalNAc-PP-Und
  unnamed reaction, rxn60220; MetaCyc RXN-21963
GDP-beta-L-fucose + Protein-L-serine-or-L-threonine <=> GDP + H+ + a [protein]-3-O-alpha-L-fucosy-(L-serine/L-threonine)
  unnamed reaction, rxn60221; MetaCyc RXN-22953
H2O + salinisporamycin A <=> H+ + 2,6,8-trihydroxy-7-methylnaphthalene-1,4-dione + saliniketal A
  unnamed reaction, rxn60222; MetaCyc RXN-20301
O2 + 18-HEPE => Resolvin E1
  unnamed reaction, rxn60223; MetaCyc RXN-23517
H2O + Tauroursodeoxycholic acid <=> Taurine + Ursodiol
  unnamed reaction, rxn60224; dG'0 -1.2 +/- 0.5 kcal/mol (eQuilibrator); MetaCyc RXN-21345
NAD-P-OR-NOP + Protein-Red-Disulfides <=> H+ + NADH-P-OR-NOP + Protein-Ox-Disulfides
  unnamed reaction, rxn60225; MetaCyc 1.6.4.4-RXN
GDP-beta-L-fucose + beta-D-Glc-(1->3)-alpha-D-GalNAc-PP-Und <=> GDP + H+ + alpha-L-Fuc-(1->4)-beta-D-Glc-(1->3)-alpha-D-GalNAc-PP-Und
  unnamed reaction, rxn60226; dG'0 -2.1 +/- 0.6 kcal/mol (eQuilibrator); MetaCyc RXN-21947
NADP + (R)-dihydroformononetin <=> NADPH + 2 H+ + Formononetin
  unnamed reaction, rxn60227; MetaCyc RXN-22413
O2 + H+ + Cl- + FADH2 + Proansamitocin => 2 H2O + FAD + 19-Chloroproansamitocin
  unnamed reaction, rxn60228; MetaCyc RXN-22934
O2 + H+ + artemisinate <=> H2O + (-)-arteannuin B
  unnamed reaction, rxn60229; MetaCyc RXN-20257
H2O + 14,15-epoxy-(5Z,8Z,11Z,17Z)-eicosatetraenoate <=> 14,15-diHETE
  unnamed reaction, rxn60230; dG'0 3.8 +/- 0.7 kcal/mol (eQuilibrator); MetaCyc RXN-23495
Geranyldiphosphate + tRNA-Containing-5MeAminoMe-2-ThioU <=> PPi + a 5-methylaminomethyl-2-(S-geranyl)thiouridine34 in tRNA
  unnamed reaction, rxn60231; MetaCyc RXN-20755
H+ + NADH-P-OR-NOP + Quinones <=> NAD-P-OR-NOP
  unnamed reaction, rxn60232; MetaCyc RXN0-7386; not balanced as written (MI:C:-6/H:-2/O:-2/R:-4)
UDP-glucose + beta-D-Glc-(1->6)-beta-D-Glc-(1->6)-beta-D-Glc-(1->4)-6-O-acetyl-beta-D-Glc-(1->4)-beta-D-Glc-(1->3)-alpha-D-Gal-PP-Und <=> UDP + H+ + beta-D-Glc-(1->3)-beta-D-Glc-(1->6)-beta-D-Glc-(1->6)-beta-D-Glc-(1->4)-6-O-acetyl-beta-D-Glc-(1->4)-beta-D-Glc-(1->3)-alpha-D-Gal-PP-Und
  unnamed reaction, rxn60233; dG'0 -1.4 +/- 0.6 kcal/mol (eQuilibrator); MetaCyc RXN-21328